gallate biosynthesis

Organisms with evidence: Arabidopsis thaliana col, Escherichia coli K-12 substr. MG1655, Juglans regia
Source: MetaCyc

Identifier: PWY-6707
Pathway class: Aromatic Compound Biosynthesis
Linked pathways: 3-dehydroquinate -> 3-dehydroquinate biosynthesis I
Expected taxonomic range: Fungi; Viridiplantae; Bacteria
Key reactions: 3-dehydroshikimate dehydrogenase
References: PMID 11423141, 21279669, 15474568, 9325260

Summary:
Gallate is an essential precursor for many plant secondary metabolites, particularly hydrolyzable tannins such as gallo- and ellagitannins [PMID 11423141]. Both plants and fungi produce high concentrations of gallate [PMID 9325260], while bacteria are known to produce small amounts.

An early intermediate of the shikimate pathway, 3-dehydroshikimate, has been implicated as a potential precursor for gallate synthesis in plants [PMID 15474568]. A careful study has revealed that gallate is formed from 3-dehydroshikimate by the action of shikimate dehydrogenase, a multifunctional enzyme that also catalyzes the reversible reduction of 3-dehydroshikimate to shikimate [PMID 21279669]. In the presence of NADPH the enzyme catalyzes reduction of 3-dehydroshikimate, and in the presence of NADP+ it catalyzes its oxidation to 3,5-didehydroshikimate, an unstable compound that undergoes a spontaeous and rapid rearrangement to gallate.

This observation has been confirmed by several methods. Overexpression of cloned shikimate dehydrogenase from Juglans regia in Nicotiana tabacum resulted in increase of over 500% in the accumulation of gallate. In addition, shikimate dehydrogenase enzymes that were purified from several plants, as well as the bacterium Escherichia coli, were shown to produce gallate in vitro [PMID 21279669].

Reaction steps:
1. 3-dehydroquinate <=> H2O + 3-dehydroshikimate (EC 4.2.1.10; 3-DEHYDROQUINATE-DEHYDRATASE-RXN)
   enzyme: dehydroquinate dehydratase [Gluconobacter oxydans], encoded by GOX0437 (Q5FTS6)
   enzyme: 3-dehydroquinate dehydratase [Methanococcus maripaludis], encoded by aroD (MMP1394)
   enzyme: 3-dehydroquinate dehydratase [Saccharomyces cerevisiae], encoded by ARO1 (YDR127W); located in cytosol
   enzyme: dehydroquinate dehydratase [Acinetobacter sp. ADP1], encoded by quiB (ACIAD1713)
   enzyme: dehydroquinate dehydratase [Arabidopsis thaliana], encoded by AT3G06350 (At3g06350); located in chloroplast, chloroplast stroma
   enzyme: 3-dehydroquinate dehydratase [Amycolatopsis methanolica], encoded by aroQ (P46380)
   enzyme: 3-dehydroquinate dehydratase, gene not recorded (protein AroC)
   enzyme: 3-dehydroquinate dehydratase [Corynebacterium glutamicum], encoded by qsuC (cgR_0494)
   enzyme: 3-dehydroquinate dehydratase [Escherichia coli], encoded by aroD (b1693); inhibited by succinate (competitive), diethylpyrocarbonate, acetate (competitive), sodium tetrahydridoborate, chloride (competitive), 3-dehydroquinate; located in cytosol
   enzyme: 3-dehydroquinate dehydratase [Bacillus subtilis], encoded by aroC
2. 3-dehydroshikimate + NADP+ => 3,5-didehydroshikimate + NADPH + H+ (RXN-12131)
   enzyme: 3-dehydroshikimate dehydrogenase [Arabidopsis thaliana], encoded by AT3G06350 (At3g06350); located in chloroplast, chloroplast stroma
3. 3,5-didehydroshikimate => gallate (RXN-12132; spontaneous)

Genes (8): GOX0437, aroD, ARO1, quiB, AT3G06350, aroQ, qsuC, aroC
